Pathway figure: Schematic showing how the metabolites derived from (A) [U-13C]glutamine can be traced through the oxidative and reductive glutamine pathways and (B) [1-13C]glutamine can be traced through the reductive glutamine pathway
Paper: Glutamine Metabolism in Both the Oxidative and Reductive Directions Is Triggered in Shrimp Immune Cells (Hemocytes) at the WSSV Genome Replication Stage to Benefit Virus Replication. Shu-Ting He, et al. Front Immunol. 2019;10:2102. PMC6737011, F1

Caption: Schematic showing how the metabolites derived from (A) [U-13C]glutamine can be traced through the oxidative and reductive glutamine pathways and (B) [1-13C]glutamine can be traced through the reductive glutamine pathway. In the Gln-Glu-a-KG pathway, white circles represent 12Carbon, while solid black circles represent 13Carbon. Blue circles represent 13C in the oxidative glutamine metabolism pathway of the TCA cycle and the citrate shuttle, while red circles represent 13C in the reductive carboxylation pathways in either mitochondria or cytoplasm. The green arrow indicates the shift toward lipid metabolism. For [U-13C]glutamine in (A), abbreviations are as follows: for the Gln-Glu-α-KG pathway: Gln, M5 glutamine; Glu, M5 glutamate; α-KG, M5 α-ketoglutarate. For oxidative glutamine metabolism: Suc, M4 succinate; Fum, M4 fumarate; Mal, M4 malate; Oac, M4 oxaloacetate; Cit, M4 citrate; Lac, M3 lactate. For reductive carboxylation: Ict, M5 isocitrate; Cit, M5 citrate; Oac, M3 oxaloacetate; Asp, M3 aspartate; Fum, M3 fumarate; Mal, M3 malate. Similar abbreviations apply for [1-13C]glutamine (M1 glutamine) in (B).
